Glycerol-3-phosphate dehydrogenase [NAD(+)], chloroplastic (Glycerol-3-phosphate dehydrogenase [NAD(+)] 1, chloroplastic, DHAPRD, UniProt Q9SCX9)

Organism: Arabidopsis thaliana
EC: 1.1.1.8
Copies in the complex: 2

Function:
Involved in glycerolipid metabolism.

Reactions catalysed:
NADH + Hydrogen Ion + Dihydroxyacetone phosphate => NAD + Glycerol 3-phosphate